Drug: Irbesartan (JP18/USP/INN)
KEGG drug D00523
Also called: Avapro (TN)

Properties
- Formula: C25H28N6O
- Exact mass: 428.2325
- Mol weight: 428.53

Efficacy
- Antihypertensive, Angiotensin II receptor antagonist

Diseases
- Hypertension
- Nephropathy in type 2 diabetic

Targets
- AGTR1

Pathways of the targets
- Neuroactive ligand-receptor interaction (hsa04080)
- Adrenergic signaling in cardiomyocytes (hsa04261)
- Vascular smooth muscle contraction (hsa04270)
- Renin-angiotensin system (hsa04614)

Metabolism
- Enzyme: CYP2C9

Class
- Cardiovascular agent
- DG01925  Renin-angiotensin system inhibitor
- DG01495  Angiotensin II receptor antagonist
- DG03231  Antihypertensive
- DG01495  Angiotensin II receptor antagonist
- Metabolizing enzyme substrate
- DG01642  CYP2C9 substrate

Products
- IRBESARTAN (A-S Medication Solutions), IRBESARTAN (A-S Medication Solutions), IRBESARTAN (A-S Medication Solutions), IRBESARTAN (A-S Medication Solutions), IRBESARTAN (A-S Medication Solutions), IRBESARTAN (A-S Medication Solutions), IRBESARTAN (Alembic Pharmaceuticals), IRBESARTAN (Alembic Pharmaceuticals Limited), IRBESARTAN (Amneal Pharmaceuticals LLC), IRBESARTAN (Aurobindo Pharma Limited), IRBESARTAN (Bryant Ranch Prepack), IRBESARTAN (Bryant Ranch Prepack), IRBESARTAN (Bryant Ranch Prepack), IRBESARTAN (Bryant Ranch Prepack), IRBESARTAN (Bryant Ranch Prepack), IRBESARTAN (Bryant Ranch Prepack), IRBESARTAN (Bryant Ranch Prepack), IRBESARTAN (Cadila Healthcare Limited), IRBESARTAN (Camber Pharmaceuticals), IRBESARTAN (Camber Pharmaceuticals), IRBESARTAN (DIRECTRX), IRBESARTAN (Hisun Pharmaceuticals USA), IRBESARTAN (Jubilant Cadista Pharmaceuticals), IRBESARTAN (Lupin Pharmaceuticals), IRBESARTAN (Macleods Pharmaceuticals Limited), IRBESARTAN (Proficient Rx LP), IRBESARTAN (Proficient Rx LP), IRBESARTAN (Proficient Rx LP), IRBESARTAN (Proficient Rx LP), IRBESARTAN (Proficient Rx LP), IRBESARTAN (Proficient Rx LP), IRBESARTAN (REMEDYREPACK), IRBESARTAN (REMEDYREPACK), IRBESARTAN (REMEDYREPACK), IRBESARTAN (REMEDYREPACK), IRBESARTAN (REMEDYREPACK), IRBESARTAN (REMEDYREPACK), IRBESARTAN (ScieGen Pharmaceuticals), IRBESARTAN (Solco Healthcare U.S.), IRBESARTAN (Unichem Pharmaceuticals (USA)), IRBESARTAN (Winthrop U.S.), IRBESARTAN (Zydus Pharmaceuticals (USA)), IRBESARTAN (direct rx)

Classification
- Anatomical Therapeutic Chemical (ATC) classification > C CARDIOVASCULAR SYSTEM > C09 AGENTS ACTING ON THE RENIN-ANGIOTENSIN SYSTEM > C09C ANGIOTENSIN II RECEPTOR BLOCKERS (ARBs), PLAIN > C09CA Angiotensin II receptor blockers (ARBs), plain > C09CA04 Irbesartan
- USP drug classification > Cardiovascular Agents > Angiotensin II Receptor Antagonists > Irbesartan
- Therapeutic category of drugs in Japan > 2  Agents affecting individual organs > 21  Cardiovascular agents > 214  Antihypertensives > 2149  Others
- Drug groups > Cardiovascular agent > DG01925  Renin-angiotensin system inhibitor > DG01495  Angiotensin II receptor antagonist
- Drug groups > Cardiovascular agent > DG03231  Antihypertensive > DG01495  Angiotensin II receptor antagonist
- Drug groups > Metabolizing enzyme substrate > DG01642  CYP2C9 substrate
- Drug classes > Cardiovascular agent > DG01495  Angiotensin II receptor antagonist
- Drug classes > Cardiovascular agent > DG03231  Antihypertensive
- Target-based classification of drugs > G Protein-coupled receptors > Rhodopsin family > Angiotensin > AGTR1
- Drugs listed in the Japanese Pharmacopoeia > Chemicals
- New drug approvals in Europe [br08329.html] > European public assessment reports (EPAR) authorised medicine
- New drug approvals in Japan [br08318.html] > Drugs with new active ingredients
- Drug metabolizing enzymes and transporters [br08309.html] > Drug metabolizing enzymes

Comment
- Same as: C07469
- Therapeutic category: 2149
- ATC code: C09CA04
- Product: D00523<JP/US>
- Product (mixture): D10243<JP> D10249<US> D10480<JP>

Cross-references
- CAS: 138402-11-6
- PubChem: 7847589
- ChEBI: 5959
- LigandBox: D00523
- NIKKAJI: J549.417F
